MNXR113432: (+)-camphor,reduced putidaredoxin:oxygen oxidoreductase (6-endo-hydroxylating)

Reaction: an oxidized putidaredoxin [iron-sulfur] cluster (MNXM12543) + (+)-6-exo-hydroxycamphor (MNXM741765) + H2O (WATER) = reduced putidaredoxin (MNXM21520) + (1R,4R)-camphor (MNXM732948) + O2 (MNXM735438)
Not balanced or not checked.
Compounds:
- an oxidized putidaredoxin [iron-sulfur] cluster (MNXM12543; metacycM:Oxidized-Putidaredoxins), Fe2S2*8, charge 2, SMILES [*][*][Fe+3]1([*][*])[S-2][Fe+3]([*][*])([*][*])[S-2]1
- (+)-6-exo-hydroxycamphor (MNXM741765; chebi:64786), C10H16O2, charge 0, SMILES CC1(C)[C@H]2CC(=O)[C@]1(C)[C@@H](O)C2
- H2O (WATER; mnx:WATER), H2O, charge 0, SMILES [H]O[H]
- reduced putidaredoxin (MNXM21520; chebi:14971)
- (1R,4R)-camphor (MNXM732948; chebi:15396), C10H16O, charge 0, SMILES CC1(C)[C@@H]2CC[C@@]1(C)C(=O)C2
- O2 (MNXM735438; chebi:15379), O2, charge 0, SMILES O=O
EC numbers: 1.14.15.10 ((+)-camphor 6-endo-hydroxylase)

The same reaction in each source database:
- KEGG R10047 ((+)-camphor,reduced putidaredoxin:oxygen oxidoreductase (6-endo-hydroxylating)): (+)-Camphor + Reduced putidaredoxin + Oxygen <=> (+)-6-endo-Hydroxycamphor + Oxidized putidaredoxin + H2O
- ModelSEED rxn39983 ((+)-camphor,reduced putidaredoxin:oxygen oxidoreductase (6-endo-hydroxylating)): O2 + D-Camphor + Putidaredoxin = H2O + Oxidized putidaredoxin + (+)-6-endo-Hydroxycamphor
